hsa-miR-133a-5p
Homo sapiens, miRTarBase

Content: experimentally tested microRNA to target interactions; genes are those of the organism named

Repressed targets with strong evidence (10):
- AR (androgen receptor): Luciferase reporter assay; PMID 31736422
- EGFR (epidermal growth factor receptor): Western blot; Luciferase reporter assay; PMID 27465833, 31736422
- FBXO6 (F-box protein 6): Luciferase reporter assay, Western blotting, qRT-PCR (site CUGUACCAGCGACU); PMID 34249610
- FSCN1 (fascin actin-bundling protein 1): Luciferase reporter assay, qRT-PCR, Western blot (site 5'AGAAAAUGACCAAA3', 5'AGAAAAUGAUUUAA3'); PMID 25815687
- FUS (FUS DNA/RNA binding protein): Luciferase reporter assay; PMID 31736422
- GDNF (glial cell derived neurotrophic factor): In situ hybridization, Luciferase reporter assay; PMID 26681446
- IGF1R (insulin like growth factor 1 receptor): Luciferase reporter assay; PMID 31736422
- IGFBP3 (insulin like growth factor binding protein 3): Luciferase reporter assay, Western blotting, Immunoprecipitaion (IP), Immunohistochemistry (IHC), qRT-PCR, In situ hybridization; PMID 32703944
- MMP9 (matrix metallopeptidase 9): Luciferase reporter assay, qRT-PCR, Western blot; PMID 25607810
- RHOA (ras homolog family member A): Luciferase reporter assay, qRT-PCR, Western blot; PMID 25445891

Weak evidence from HITS-CLIP, PMID 19536157 (2):
MTHFD1L, NEUROD1

Weak evidence from HITS-CLIP, PMID 23313552 (4):
- CIAO1 (cytosolic iron-sulfur assembly component 1)
- NR3C1 (nuclear receptor subfamily 3 group C member 1)
- PGM2L1 (phosphoglucomutase 2 like 1)
- ZNF426 (zinc finger protein 426)

Weak evidence from HITS-CLIP, PMID 23824327 (2):
- GRID1 (glutamate ionotropic receptor delta type subunit 1)
- MPPE1 (metallophosphoesterase 1)

Weak evidence from HITS-CLIP, PMID 28735896 (1):
- ARHGAP31 (Rho GTPase activating protein 31)

Weak evidence from PAR-CLIP, PMID 20371350 (3):
- UBN2 (ubinuclein 2)
- SHLD2 (shieldin complex subunit 2)
- RUNX3 (RUNX family transcription factor 3)

Weak evidence from PAR-CLIP, PMID 21572407 (3):
- BAG4 (BAG cochaperone 4)
- LIN52 (lin-52 DREAM MuvB core complex component)
- RHOC (ras homolog family member C)

Weak evidence from PAR-CLIP, PMID 22012620 (1):
- MYO3A (myosin IIIA)

Weak evidence from PAR-CLIP, PMID 22291592 (1):
SLC39A9

Weak evidence from PAR-CLIP, PMID 23446348 (11):
- ARHGAP42 (Rho GTPase activating protein 42)
- ARL5B (ARF like GTPase 5B)
- DEK (DEK proto-oncogene)
- DNAJB6 (DnaJ heat shock protein family (Hsp40) member B6)
- FEM1B (fem-1 homolog B)
- FERMT2 (FERM domain containing kindlin 2)
- H2AX (H2A.X variant histone)
- IGF2BP1 (insulin like growth factor 2 mRNA binding protein 1)
- LNPEP (leucyl and cystinyl aminopeptidase)
- SPRING1 (SREBF pathway regulator in golgi 1)
- TP53INP2 (tumor protein p53 inducible nuclear protein 2)

Weak evidence from PAR-CLIP, PMID 23592263 (4):
- CDCA8 (cell division cycle associated 8)
- CSRP2 (cysteine and glycine rich protein 2)
- MYL12A (myosin light chain 12A)
- ZNF607 (zinc finger protein 607)

Weak evidence from PAR-CLIP, PMID 26701625 (5):
- VASH1 (vasohibin 1)
- NEDD8 (NEDD8 ubiquitin like modifier)
- NACC1 (nucleus accumbens associated 1)
- PLEKHM1 (pleckstrin homology and RUN domain containing M1)
- CCAR2 (cell cycle and apoptosis regulator 2)

Weak evidence from PAR-CLIP, PMID 27292025 (1):
RPA1
